RHEA:75815: K(+)(in) + ATP + H2O = K(+)(out) + ADP + phosphate + H(+)

Left side:
- K(+) [potassium(1+)] (inside): CHEBI:29103; formula K, charge 1; SMILES [K+]
- ATP [ATP(4−)]: CHEBI:30616; formula C10H12N5O13P3, charge -4; SMILES Nc1ncnc2c1ncn2[C@@H]1O[C@H](COP(=O)([O-])OP(=O)([O-])OP(=O)([O-])[O-])[C@@H](O)[C@H]1O
- H2O [water]: CHEBI:15377; formula H2O, charge 0; SMILES O
Right side:
- K(+) [potassium(1+)] (outside): CHEBI:29103; formula K, charge 1; SMILES [K+]
- ADP [ADP(3−)]: CHEBI:456216; formula C10H12N5O10P2, charge -3; SMILES Nc1ncnc2c1ncn2[C@@H]1O[C@H](COP(=O)([O-])OP(=O)([O-])[O-])[C@@H](O)[C@H]1O
- phosphate [hydrogenphosphate]: CHEBI:43474; formula HO4P, charge -2; SMILES O=P([O-])([O-])O
- H(+) [hydron]: CHEBI:15378; formula H, charge 1; SMILES [H+]
Reaction SMILES (left to right): [K+].NC1=NC=NC2=C1N=CN2[C@@H]1O[C@H](COP(=O)([O-])OP(=O)([O-])OP(=O)([O-])[O-])[C@@H](O)[C@H]1O.[H]O[H]>>[K+].NC1=NC=NC2=C1N=CN2[C@@H]1O[C@H](COP(=O)([O-])OP(=O)([O-])[O-])[C@@H](O)[C@H]1O.O=P([O-])([O-])O.[H+]
Status: approved, transport across a membrane, chemically balanced.

Enzymes curated in Swiss-Prot (8 proteins, 5 organisms):
- Marchantia polymorpha (Common liverwort) (Marchantia aquatica): ENA1, Sodium/potassium exporting P-type ATPase 1 (C1L360; curator inference; PMID:19757095)
- Physcomitrium patens (Spreading-leaved earth moss) (Physcomitrella patens): ENA1, Sodium/potassium exporting P-type ATPase 1 (Q7XB51; by similarity)
- Saccharomyces cerevisiae (strain ATCC 204508 / S288c) (Baker's yeast): ENA1, Sodium/potassium exporting P-type ATPase 1 (P13587; curator inference; PMID:14617094); ENA2, Sodium/potassium exporting P-type ATPase 2 (Q01896; curator inference; PMID:22329368); ENA5, Sodium/potassium exporting P-type ATPase 5 (Q12691; curator inference; PMID:22329368)
- Schizosaccharomyces pombe (strain 972 / ATCC 24843) (Fission yeast): cta3, Sodium/potassium exporting P-type ATPase cta3 (P22189; curator inference; PMID:11932440)
- Schwanniomyces occidentalis (Yeast) (Debaryomyces occidentalis): ENA1, Sodium/potassium exporting P-type ATPase 1 (O13397; by similarity); ENA2, Sodium/potassium exporting P-type ATPase 2 (O13398; curator inference; PMID:9430707)

Literature: PMID:9430707, PMID:11932440
